Receptor: XCP1
Organism: Arabidopsis thaliana
Protein name: Cysteine protease XCP1

Ligands in cell-cell communication lists:
1. AT4G30020: listed by PlantPhoneDB; from plant.MAP
2. CTL2 (Chitinase-like protein 2): listed by PlantPhoneDB; from STRING
3. EXL2 (Protein EXORDIUM-like 2): listed by PlantPhoneDB; from plant.MAP
4. EXL4 (Protein EXORDIUM-like 4): listed by PlantPhoneDB; from plant.MAP
5. GLP10 (Germin-like protein subfamily 2 member 4): listed by PlantPhoneDB; from STRING
6. LAC11 (Laccase-11): listed by PlantPhoneDB; from STRING
7. MC9: listed by PlantPhoneDB; from STRING
8. SBTI1.1 (Subtilisin-like protease SBT1.1): listed by PlantPhoneDB; from plant.MAP